Regulon: NrtR regulon
Species: Streptococcus sanguinis SK36
Database: RegPrecise 3
Biological process: NAD biosynthesis
Effector: Adenosine diphosphate ribose
Regulator family: NrtR
Regulator locus tag: SSA_2193
Regulog: NrtR - Streptococcaceae
Regulator type: Transcription factor
Regulation mode: repressor
Size: 3 genes in 1 operons
Method: comparative genomics reconstruction; positions are relative to the first gene's start codon

Regulated operons:
- nadR-pnuC-nrtR. Site: ATAGTTTATAATAAAATCATA at -61 (score 7.1). Genes: nadR (SSA_2195): Nicotinamide-nucleotide adenylyltransferase, NadR family (EC 2.7.7.1) / Ribosylnicotinamide kinase (EC 2.7.1.22); pnuC (SSA_2194): Ribosyl nicotinamide transporter, PnuC-like; nrtR (SSA_2193): NAD biosynthesis transcriptional regulator NrtR, NrtR family.
